Data on one enzyme class from the literature (BRENDA)
Reaction: Selective cleavage of -Arg98-/-Ile- bond in limulus proclotting enzyme to form active clotting enzyme
Natural substrates and products in Tachypleus tridentatus: 3 protease zymogens, factor C, factor B, and proclotting enzyme are required for the sequential activation of the limulus clotting system. Factor B is activated by factor C (sensitive to lipopolysaccharide) and the resulting factor B activates proclotting enzyme to the clotting enzyme [Nakamura 1986]
Substrates and products in Tachypleus tridentatus: Benzoyl-Ser-Ser-Arg 4-methylcoumarin 7-amide + H2O -> ? [Nakamura 1986]; Benzoyl-Ser-Thr-Arg 4-methylcoumarin 7-amide + H2O -> ? [Nakamura 1986]; Benzoyl-Thr-Ser-Arg 4-methylcoumarin 7-amide + H2O -> ? [Nakamura 1986]; Benzoyl-Thr-Thr-Arg 4-methylcoumarin 7-amide + H2O -> ? [Nakamura 1986]; Limulus proclotting enzyme + H2O -> Active clotting enzyme [Nakamura 1986]; N-tert-Butoxycarbonyl-Met-Thr-Arg 4-methylcoumarin 7-amide + H2O -> ? [Nakamura 1986]; tert-butoxycarbonyl-Asp-Pro-Arg 4-methylcoumarin 7-amide + H2O -> ? [Nakamura 1986]; tert-butoxycarbonyl-Gln-Arg-Arg 4-methylcoumarin 7-amide + H2O -> ? [Nakamura 1986]; Tert-Butoxycarbonyl-Leu-Thr-Arg 4-methylcoumarin 7-amide + H2O -> ? [Nakamura 1986]; Tert-Butoxycarbonyl-Val-Pro-Arg-4-methylcoumaryl-7-amide + H2O -> ? [Nakamura 1986]
Activators (+) in Tachypleus tridentatus: factor B is activated by Limulus clotting factor C [Nakamura 1986]
Inhibitors (-) in Tachypleus tridentatus: alpha2-Plasmin inhibitor [Nakamura 1986]; benzamidine [Nakamura 1986]; DFP [Nakamura 1986]; leupeptin [Nakamura 1986]; PCMB [Nakamura 1986]
Source tissue in Tachypleus tridentatus: hemocyte [Nakamura 1986]
Post-translational modification in Tachypleus tridentatus: proteolytic modification (sequence contains a prepropeptide of 23 amino acids, that may be processed by both a signal peptidase and a processing protease. Cleavage sites of the zymogen for activation by limulus active factor C are an Arg-Ser and an Ile-Ile bond) [Muta 1993]
Subunits in Tachypleus tridentatus: dimer (1 * 32000 + 1 * 25000, Tachypleus tridentatus, SDS-PAGE under reducing conditions, 1 * 56000, Tachypleus tridentatus, SDS-PAGE under nonreducing conditions) [Nakamura 1986]; factor B (zymogen) is a mixture of single-chain and two-chain forms: x * 64000, Tachypleus tridentatus, SDS-PAGE without 2-mercaptoethanol, x * 64000 + x * 40000 + x * 25000, Tachypleus tridentatus, SDS-PAGE after reduction with 2-mercaptoethanol [Nakamura 1986]; x * 40570, calculated [Muta 1993]; mature enzyme is composed of an amino-terminal clip-like domain and a carboxyl-terminal serine protease domain homologous to that of human plasma prekallikrein [Muta 1993]
Molecular weight in Tachypleus tridentatus: 25000 Da (factor B (zymogen) is a mixture of single-chain and two-chain forms: x * 64000, Tachypleus tridentatus, SDS-PAGE without 2-mercaptoethanol, x * 64000 + x * 40000 + x * 25000, Tachypleus tridentatus, SDS-PAGE after reduction with 2-mercaptoethanol) [Nakamura 1986]; 25000 Da (1 * 32000 + 1 * 25000, Tachypleus tridentatus, SDS-PAGE under reducing conditions, 1 * 56000, Tachypleus tridentatus, SDS-PAGE under nonreducing conditions) [Nakamura 1986]; 32000 Da (1 * 32000 + 1 * 25000, Tachypleus tridentatus, SDS-PAGE under reducing conditions, 1 * 56000, Tachypleus tridentatus, SDS-PAGE under nonreducing conditions) [Nakamura 1986]; 40000 Da (factor B (zymogen) is a mixture of single-chain and two-chain forms: x * 64000, Tachypleus tridentatus, SDS-PAGE without 2-mercaptoethanol, x * 64000 + x * 40000 + x * 25000, Tachypleus tridentatus, SDS-PAGE after reduction with 2-mercaptoethanol) [Nakamura 1986]; 56000 Da (1 * 32000 + 1 * 25000, Tachypleus tridentatus, SDS-PAGE under reducing conditions, 1 * 56000, Tachypleus tridentatus, SDS-PAGE under nonreducing conditions) [Nakamura 1986]; 64000 Da (factor B (zymogen) is a mixture of single-chain and two-chain forms: x * 64000, Tachypleus tridentatus, SDS-PAGE without 2-mercaptoethanol, x * 64000 + x * 40000 + x * 25000, Tachypleus tridentatus, SDS-PAGE after reduction with 2-mercaptoethanol) [Nakamura 1986]; 40570 Da (x * 40570, calculated) [Muta 1993]
pH stability in Tachypleus tridentatus: 5-9 (24 h, stable, factor B zymogen) [Nakamura 1986]

Enzyme: EC 3.4.21.85: limulus clotting factor B.
Class: Hydrolases > Acting on peptide bonds (peptidases) > Serine endopeptidases
Synonyms: factor B
Protein in Tachypleus tridentatus: studied in [Nakamura 1986, Muta 1993]
Names used in Tachypleus tridentatus: factor B [Muta 1993]

References:
[Nakamura 1986] Nakamura, T.; Horiuchi, T.; Morita, T.; Iwanaga, S. Purification and properties of intracellular clotting factor, factor B, from horseshoe crab (Tachypleus tridentatus) hemocytes (1986), J. Biochem., 99, 847-857.
[Muta 1993] Muta, T.; Oda, T.; Iwa, S. Horseshoe Crab Coagulation Factor B. A unique serine protease zymogen activated by cleavage of an Ile-Ile bond (1993), J. Biol. Chem., 268, 2138-21388.